Reaction: H+ + NADPH + O2 + trans-Cinnamate <-> H2O + NADP+ + 4-Coumarate (SABIO-RK)

Arabidopsis thaliana: trans-cinnamate 4-monooxygenase (EC 1.14.14.91), CYP73A5 (P92994). Source: Non-natural cinnamic acid derivatives as substrates of cinnamate 4-hydroxylase (PMID 17141284).
  - O2 + NADPH + H+ + trans-Cinnamate => H2O + NADP+ + 4-Coumarate; rate law Michaelis-Menten; recombinant; 30 °C; kcat/Km(trans-Cinnamate) 3.298e+06 M^-1 s^-1, Km(trans-Cinnamate) 5e-07 ± 1e-07 M, concentration(trans-Cinnamate) 5e-07 to 4e-05 M, kcat 1.715 ± 0.08167 s^-1, concentration(NADPH) 0.001 M
Helianthus tuberosus: trans-cinnamate 4-monooxygenase (EC 1.14.14.91), CYP73A1 (Q04468). Source: Design of fluorescent substrates and potent inhibitors of CYP73As, P450s that catalyze 4-hydroxylation of cinnamic acid in higher plants (PMID 9398253).
  - O2 + NADPH + H+ + trans-Cinnamate => H2O + 4-Coumarate + NADP+; tissue tuber
  - trans-Cinnamate + NADPH + O2 + H+ => H2O + NADP+ + 4-Coumarate; tissue tuber; inhibited by 2-Hydroxy-1-naphthoic acid
  - H+ + NADPH + O2 + trans-Cinnamate => NADP+ + H2O + 4-Coumarate; tissue tuber; inhibited by Methyl 2-naphthoate
  - trans-Cinnamate + O2 + NADPH + H+ => 4-Coumarate + NADP+ + H2O; tissue tuber; inhibited by 1-Hydroxy-2-naphthoate
  - O2 + trans-Cinnamate + H+ + NADPH => NADP+ + 4-Coumarate + H2O; tissue tuber; inhibited by 3-Hydroxy-2-naphthoic acid
  - trans-Cinnamate + NADPH + O2 + H+ => 4-Coumarate + NADP+ + H2O; tissue tuber; inhibited by 2-Naphthoic acid
  - O2 + H+ + trans-Cinnamate + NADPH => NADP+ + 4-Coumarate + H2O; tissue tuber; inhibited by Indole-2-carboxylic acid
  - O2 + NADPH + H+ + trans-Cinnamate => NADP+ + H2O + 4-Coumarate; tissue tuber; inhibited by 2-Naphthalenesulfonic acid
  - O2 + NADPH + H+ + trans-Cinnamate => H2O + NADP+ + 4-Coumarate; tissue tuber; inhibited by 1-Methyl-2-naphthoic acid
  - NADPH + O2 + H+ + trans-Cinnamate => 4-Coumarate + H2O + NADP+; tissue tuber; inhibited by 1-Naphthalenesulfonic acid
  - trans-Cinnamate + NADPH + H+ + O2 => 4-Coumarate + H2O + NADP+; tissue tuber; inhibited by 2-Naphthaldehyde
  - trans-Cinnamate + H+ + NADPH + O2 => 4-Coumarate + NADP+ + H2O; tissue tuber; inhibited by 1-Naphthoic acid
  - O2 + trans-Cinnamate + H+ + NADPH => H2O + 4-Coumarate + NADP+; tissue tuber; inhibited by 2-Quinolinecarboxylic acid
  - trans-Cinnamate + NADPH + H+ + O2 => NADP+ + H2O + 4-Coumarate; tissue tuber; inhibited by Indole-3-carboxylic acid
  - H+ + NADPH + O2 + trans-Cinnamate => H2O + NADP+ + 4-Coumarate; tissue tuber; inhibited by 5-Isoquinolinesulfonic acid
  - O2 + trans-Cinnamate + H+ + NADPH => H2O + NADP+ + 4-Coumarate; tissue tuber; inhibited by 1-Hydroxy-2-naphthaldehyde
  - O2 + NADPH + H+ + trans-Cinnamate => 4-Coumarate + H2O + NADP+; tissue tuber; inhibited by 1-Naphthol-4-sulfonic acid
  - H+ + NADPH + trans-Cinnamate + O2 => NADP+ + H2O + 4-Coumarate; tissue tuber; inhibited by 2-Naphthalenethiol
  - H+ + trans-Cinnamate + O2 + NADPH => NADP+ + H2O + 4-Coumarate; tissue tuber; inhibited by 2-Acetylnaphthalene
  - O2 + trans-Cinnamate + H+ + NADPH => NADP+ + H2O + 4-Coumarate; tissue tuber; inhibited by beta-Naphthol
  - trans-Cinnamate + NADPH + O2 + H+ => 4-Coumarate + H2O + NADP+; tissue tuber; inhibited by Indole-3-acetate
  - O2 + H+ + NADPH + trans-Cinnamate => 4-Coumarate + NADP+ + H2O; tissue tuber; inhibited by 2-Naphthylamine
Sorghum bicolor: trans-cinnamate 4-monooxygenase (EC 1.14.14.91), CPR (C5YJG8). Source: Structure and Function of the Cytochrome P450 Monooxygenase Cinnamate 4-hydroxylase from Sorghum bicolor (PMID 32332088).
  - O2 + NADPH + trans-Cinnamate + H+ => NADP+ + H2O + 4-Coumarate; rate law Michaelis-Menten; recombinant; 30 °C; concentration(NADPH) 0.00012 M, Vmax 0.2033 ± 0.01 s^-1, concentration(unknown compound) 4e-09 M, concentration(trans-Cinnamate) 0 to 2.5e-05 M, Km(trans-Cinnamate) 6.1e-07 ± 1.5e-07 M